MNXR122070: steroid 22S-hydroxylase

Reaction: (22S)-22-hydroxysitosterol (MNXM13512) + an oxidized flavin (MNXM729100) + H2O (WATER) = sitosterol (MNXM1371567) + a reduced flavin (MNXM728238) + O2 (MNXM735438)
Not balanced or not checked.
EC numbers: 1.14.14.178 (steroid 22S-hydroxylase)

The same reaction in each source database:
- MetaCyc RXN-7876: sitosterol + dioxygen + a reduced [NADPH-hemoprotein reductase] => (22S)-22-hydroxy-sitosterol + H2O + an oxidized [NADPH-hemoprotein reductase]
